hp26695 (BioModels MODEL2404260001): Transport reactions (part 1 of 2)
Organism: an unnamed organism
286 reactions and 101 genes.
The model assigns no subsystems; reactions are grouped by the KEGG pathway of their KEGG reaction, so a group may be only a fragment of its pathway.

- Acetamide [extracellular space] ⇌ Acetamide [periplasm]. Acetamide transport via diffusion (extracellular to periplasm), encoded by motB [HP0816].
- H+ [periplasm] + Acetamide [periplasm] ⇌ Acetamide [cytosol] + H+ [cytosol]. Acetate reversible transport via proton symport (periplasm), no gene assigned.
- L-Aspartate [extracellular space] ⇌ L-Aspartate [periplasm]. L-aspartate transport via diffusion (extracellular to periplasm), encoded by motB [HP0816].
- ATP C10H12N5O13P3 [cytosol] + H2O [cytosol] + L-Aspartate [periplasm] → ADP C10H12N5O10P2 [cytosol] + H+ [cytosol] + L-Aspartate [cytosol] + Phosphate [cytosol]. L-aspartate transport via ABC system (periplasm) (EC 3.6.3.21), encoded by HP0940 or HP0939 or HP1172.
- 0.05 5-Methyltetrahydrofolate [cytosol] + 0.01665 Cardiolipin (Hpylori) [periplasm] + 0.0151 DATP C10H12N5O12P3 [cytosol] + 0.0092 DGTP C10H12N5O13P3 [cytosol] + 0.0156 DTTP C10H13N2O14P3 [cytosol] + 0.527 Glycine [cytosol] + 0.0798 L-Histidine [cytosol] + 0.298 L-Isoleucine [cytosol] + 0.499 L-Leucine [cytosol] + 0.0084 Lipopolysacharide Hp specific [periplasm] + 0.1 L-Methionine [cytosol] + 0.0873 Phosphatidylethanolamine Hp specific [cytosol] + 0.0276 Crosslinked peptidoglycan [periplasm] + 0.0183 Phosphatidylglycerol Hp specific [cytosol] + 0.167 L-Phenylalanine [cytosol] + 6e-06 Protoheme [cytosol] + 0.209 L-Proline [cytosol] + 0.003 Phosphatidylserine Hp specific [cytosol] + 0.035 Putrescine [cytosol] + 0.4325 L-Serine [cytosol] + 0.007 Spermidine [cytosol] + 3e-06 Succinyl-CoA [cytosol] + 6e-06 Thiamin [cytosol] + 0.25 L-Threonine [cytosol] + 0.019 L-Tryptophan [cytosol] + 0.105 L-Tyrosine [cytosol] + 0.003 UDPglucose [cytosol] + 0.316 L-Valine [cytosol] + 0.09 Sodium [cytosol] + 0.037 Fe2+ [cytosol] + 0.037 Iron (Fe3+) [cytosol] + 0.021 Sulfate [cytosol] + 0.033 Copper [cytosol] + 0.032 Zinc [cytosol] + 0.085 Magnesium [cytosol] + 0.059 Chloride [cytosol] + 0.053 Potassium [cytosol] + 0.051 Calcium [cytosol] + 5e-05 Acetyl-CoA [cytosol] + 0.0027 Coenzyme A [cytosol] + 0.536 L-Alanine [cytosol] + 0.0063 AMP [cytosol] + 0.127 L-Arginine [cytosol] + 0.266 L-Asparagine [cytosol] + 0.244 L-Aspartate [cytosol] + 0.195 ATP C10H12N5O13P3 [cytosol] + 6e-06 Biotin [cytosol] + 0.122 CTP C9H12N3O14P3 [cytosol] + 0.057 L-Cysteine [cytosol] + 0.0105 DCTP C9H12N3O13P3 [cytosol] + 1e-05 Flavin adenine dinucleotide oxidized [cytosol] + 0.174 L-Glutamine [cytosol] + 0.348 L-Glutamate [cytosol] + 0.13 GTP C10H12N5O14P3 [cytosol] + 5.195 H2O [cytosol] + 0.436 L-Lysine [cytosol] + 6e-06 Menaquinone 6 [cytosol] + 0.0031 Nicotinamide adenine dinucleotide [cytosol] + 0.0031 Nicotinamide adenine dinucleotide - reduced [cytosol] + 0.0028 Nicotinamide adenine dinucleotide phosphate [cytosol] + 0.0028 Nicotinamide adenine dinucleotide phosphate - reduced [cytosol] + 0.191 UTP C9H11N2O15P3 [cytosol] + 0.115 Ammonium [cytosol] → 0.0063 ADP C10H12N5O10P2 [cytosol] + 2.156 H+ [cytosol] + 0.64 Phosphate [cytosol] + 0.64 Diphosphate [cytosol]. BiomassHP published, no gene assigned.
- ADP C10H12N5O10P2 [cytosol] + 4 H+ [periplasm] + Phosphate [cytosol] ⇌ ATP C10H12N5O13P3 [cytosol] + H2O [cytosol] + 3 H+ [cytosol]. ATP synthase (four protons for one ATP) (periplasm) (EC 3.6.3.14, 7.1.2.2), encoded by atpB [HP0828] and atpC [HP1131] and atpD [HP1132] and atpG [HP1133] and atpA [HP1134] and HP1135 and atpF [HP1136] and HP1137 and atpE [HP1212].
- L-Glutamine [extracellular space] ⇌ L-Glutamine [periplasm]. L-glutamine transport via diffusion (extracellular to periplasm), encoded by motB [HP0816].
- L-Glutamine [periplasm] + ATP C10H12N5O13P3 [cytosol] + H2O [cytosol] → ADP C10H12N5O10P2 [cytosol] + L-Glutamine [cytosol] + H+ [cytosol] + Phosphate [cytosol]. L-glutamine transport via ABC system (periplasm) (EC 3.6.3.21, 7.4.2.1), encoded by HP0940 or HP0939 or HP1172.
- Carbonic acid [extracellular space] ⇌ Carbonic acid [cytosol]. H2CO3TP, no gene assigned.
- Citrate [extracellular space] ⇌ Citrate [periplasm]. Citrate transport via diffusion (extracellular to periplasm), encoded by motB [HP0816].
- 2 Citrate [periplasm] + Iron (Fe3+) [periplasm] + ATP C10H12N5O13P3 [cytosol] + H2O [cytosol] → ADP C10H12N5O10P2 [cytosol] + 2 Citrate [cytosol] + Iron (Fe3+) [cytosol] + H+ [cytosol] + Phosphate [cytosol]. Iron  III  dicitrate transport via ABC system, encoded by (HP0889 and HP0888) or HP0807 or HP0686 or HP1400.
- 3 UMP [extracellular space] ⇌ 3 UMP [periplasm]. 3UMP transport via diffusion (extracellular to periplasm), encoded by motB [HP0816].
- 2',3'-Cyclic UMP [extracellular space] ⇌ 2',3'-Cyclic UMP [periplasm]. 23cUMP transport via diffusion (extracellular to periplasm), encoded by motB [HP0816].
- 2',3'-Cyclic CMP [extracellular space] ⇌ 2',3'-Cyclic CMP [periplasm]. 23cCMP transport via diffusion (extracellular to periplasm), encoded by motB [HP0816].
- 3 CMP [extracellular space] ⇌ 3 CMP [periplasm]. 3CMP transport via diffusion (extracellular to periplasm), encoded by motB [HP0816].
- 2',3'-Cyclic AMP [extracellular space] ⇌ 2',3'-Cyclic AMP [periplasm]. 23cAMP transport via diffusion (extracellular to periplasm), encoded by motB [HP0816].
- 3 AMP [extracellular space] ⇌ 3 AMP [periplasm]. 3AMP transport via diffusion (extracellular to periplasm), encoded by motB [HP0816].
- Adenosine [extracellular space] ⇌ Adenosine [periplasm]. Adenosine transport via diffusion (extracellular to periplasm), encoded by motB [HP0816].
- Adenosine [periplasm] + H+ [periplasm] → Adenosine [cytosol] + H+ [cytosol]. Adenosine transport in via proton symport (periplasm), encoded by nupC [HP1180].
- Uridine [extracellular space] ⇌ Uridine [periplasm]. Uridine transport via diffusion (extracellular to periplasm), encoded by motB [HP0816].
- Uridine [periplasm] + H+ [periplasm] ⇌ H+ [cytosol] + Uridine [cytosol]. Uridine transport in via proton symport (periplasm), encoded by nupC [HP1180].
- Cytidine [extracellular space] ⇌ Cytidine [periplasm]. Cytidine transport via diffusion (extracellular to periplasm), encoded by motB [HP0816].
- Cytidine [periplasm] + H+ [periplasm] → Cytidine [cytosol] + H+ [cytosol]. Cytidine transport in via proton symport (periplasm), encoded by nupC [HP1180].
- 2',3'-Cyclic GMP [extracellular space] ⇌ 2',3'-Cyclic GMP [periplasm]. 23cGMP transport via diffusion (extracellular to periplasm), encoded by motB [HP0816].
- Guanosine 3 phosphate [extracellular space] ⇌ Guanosine 3 phosphate [periplasm]. 3GMP transport via diffusion (extracellular to periplasm), encoded by motB [HP0816].
- Guanosine [extracellular space] ⇌ Guanosine [periplasm]. Guanosine transport via diffusion (extracellular to periplasm), encoded by motB [HP0816].
- Guanosine [periplasm] + H+ [periplasm] → Guanosine [cytosol] + H+ [cytosol]. Guanosine transport in via proton symport (periplasm), encoded by nupC [HP1180].
- L-Phenylalanine [extracellular space] ⇌ L-Phenylalanine [periplasm]. L-phenylalanine transport via diffusion (extracellular to periplasm), encoded by motB [HP0816].
- H+ [periplasm] + L-Phenylalanine [periplasm] ⇌ H+ [cytosol] + L-Phenylalanine [cytosol]. L-phenylalanine reversible transport via proton symport (periplasm), encoded by HP1017.
- ATP C10H12N5O13P3 [cytosol] + H2O [cytosol] + Protoheme [cytosol] ⇌ Protoheme [periplasm] + ADP C10H12N5O10P2 [cytosol] + H+ [cytosol] + Phosphate [cytosol]. Protoheme transport via ABC system (periplasm) (EC 3.6.3.41), encoded by HP0378 or HP0265.
- Protoheme [periplasm] ⇌ Protoheme [extracellular space]. Protoheme transport irreversible out via diffusion (periplasm to extracellular), encoded by motB [HP0816].
- H+ [periplasm] + Phosphate [periplasm] ⇌ H+ [cytosol] + Phosphate [cytosol]. Phosphate reversible transport via symport (periplasm), encoded by HP1491.
- Phosphate [extracellular space] ⇌ Phosphate [periplasm]. Phosphate transport via diffusion (extracellular to periplasm), encoded by motB [HP0816].
- Fe2+ [extracellular space] ⇌ Fe2+ [periplasm]. Iron (II) transport via diffusion (extracellular to periplasm), encoded by motB [HP0816].
- Fe2+ [periplasm] → Fe2+ [cytosol]. Iron (+2) transport in via permease (no H+), encoded by feoB [HP0687].
- Fe2+ [cytosol] + H+ [periplasm] → Fe2+ [periplasm] + H+ [cytosol]. Iron (Fe+2) transport out via proton antiport (periplasm), no gene assigned.
- Formate [extracellular space] ⇌ Formate [periplasm]. Formate transport via diffusion (extracellular to periplasm), encoded by motB [HP0816].
- Formate [periplasm] + H+ [periplasm] → Formate [cytosol] + H+ [cytosol]. Formate transport via proton symport (uptake only, periplasm), no gene assigned.
- Fumarate [extracellular space] ⇌ Fumarate [periplasm]. Fumarate transport via diffusion (extracellular to periplasm), encoded by motB [HP0816].
- Fumarate [periplasm] + Succinate [cytosol] ⇌ Succinate [periplasm] + Fumarate [cytosol]. Succinate:fumarate antiporter (periplasm), encoded by dcuA [HP0724].
- 2 H+ [periplasm] + Succinate [periplasm] → 2 H+ [cytosol] + Succinate [cytosol]. Succinate transport via proton symport (2 H) (periplasm), encoded by dcuA [HP0724].
- Succinate [extracellular space] ⇌ Succinate [periplasm]. Succinate transport via diffusion (extracellular to periplasm), encoded by motB [HP0816].
- Fumarate [periplasm] + 3 H+ [periplasm] → Fumarate [cytosol] + 3 H+ [cytosol]. Fumarate transport via proton symport (3 H) (periplasm), encoded by dcuA [HP0724].
- D-Galactose [extracellular space] ⇌ D-Galactose [periplasm]. D-galactose transport via diffusion (extracellular to periplasm), encoded by motB [HP0816].
- D-Galactose [periplasm] + H+ [periplasm] → D-Galactose [cytosol] + H+ [cytosol]. D-galactose transport in via proton symport (periplasm), encoded by gluP [HP1174].
- D-Glucose [extracellular space] ⇌ D-Glucose [periplasm]. Glucose transport via diffusion (extracellular to periplasm), encoded by motB [HP0816].
- D-Glucose [periplasm] + H+ [periplasm] → D-Glucose [cytosol] + H+ [cytosol]. D-glucose transport in via proton symport (periplasm), encoded by gluP [HP1174].
- L-Glutamate [extracellular space] ⇌ L-Glutamate [periplasm]. L-glutamate transport via diffusion (extracellular to periplasm), encoded by motB [HP0816].
- L-Glutamate [periplasm] + ATP C10H12N5O13P3 [cytosol] + H2O [cytosol] → ADP C10H12N5O10P2 [cytosol] + L-Glutamate [cytosol] + H+ [cytosol] + Phosphate [cytosol]. L-glutamate transport via ABC system (periplasm) (EC 3.6.3.21), encoded by HP0940 or HP0939 or HP1172.
- Sodium [periplasm] + L-Glutamate [periplasm] → L-Glutamate [cytosol] + Sodium [cytosol]. Na+/glutamate symport (periplasm), encoded by gltS [HP1506].
- Glycine [extracellular space] ⇌ Glycine [periplasm]. Glycine transport via diffusion (extracellular to periplasm), encoded by motB [HP0816].
- Glycine [periplasm] + H+ [periplasm] ⇌ Glycine [cytosol] + H+ [cytosol]. Glycine transport in via proton symport (periplasm), encoded by HP1017.
- Glycine [periplasm] + Sodium [periplasm] → Glycine [cytosol] + Sodium [cytosol]. Glycine transport in via sodium symport (periplasm), encoded by HP0942.
- Guanine [extracellular space] ⇌ Guanine [periplasm]. Guanine transport via diffusion (extracellular to periplasm), encoded by motB [HP0816].
- Guanine [periplasm] + H+ [periplasm] → Guanine [cytosol] + H+ [cytosol]. Guanine transport in via proton symport (periplasm), encoded by nupC [HP1180].
- Hydrogen [extracellular space] ⇌ Hydrogen [periplasm]. Hydrogen transport via diffusion (extracellular to periplasm), encoded by motB [HP0816].
- Phosphonate [extracellular space] ⇌ Phosphonate [periplasm]. Phosphonate transport via diffusion (extracellular to periplasm), encoded by motB [HP0816].
- H2O [extracellular space] ⇌ H2O [periplasm]. H2O transport via diffusion (extracellular to periplasm), encoded by motB [HP0816].
- H2O [periplasm] ⇌ H2O [cytosol]. H2O transport via diffusion (periplasm), spontaneous (no gene).
- H+ [extracellular space] ⇌ H+ [periplasm]. Proton transport via diffusion (extracellular to periplasm), encoded by motB [HP0816].
- L-Histidine [extracellular space] ⇌ L-Histidine [periplasm]. L-histidine transport via diffusion (extracellular to periplasm), encoded by motB [HP0816].
- L-Histidine [periplasm] + ATP C10H12N5O13P3 [cytosol] + H2O [cytosol] → ADP C10H12N5O10P2 [cytosol] + H+ [cytosol] + L-Histidine [cytosol] + Phosphate [cytosol]. L-histidine transport via ABC system (periplasm) (EC 3.6.3.21), encoded by HP0940 or HP0939 or HP1172.
- H+ [periplasm] + L-Histidine [periplasm] ⇌ H+ [cytosol] + L-Histidine [cytosol]. L-histidine reversible transport via proton symport (periplasm), encoded by HP1017.
- Hypoxanthine [extracellular space] ⇌ Hypoxanthine [periplasm]. Hypoxanthine transport via diffusion (extracellular to periplasm), encoded by motB [HP0816].
- Hypoxanthine [periplasm] ⇌ Hypoxanthine [cytosol]. Hypoxanthine transport (periplasm), no gene assigned.
- L-Isoleucine [extracellular space] ⇌ L-Isoleucine [periplasm]. L-isoleucine transport via diffusion (extracellular to periplasm), encoded by motB [HP0816].
- ATP C10H12N5O13P3 [cytosol] + H2O [cytosol] + L-Isoleucine [periplasm] → ADP C10H12N5O10P2 [cytosol] + H+ [cytosol] + L-Isoleucine [cytosol] + Phosphate [cytosol]. L-isoleucine transport via ABC system (periplasm) (EC 3.6.3.22), encoded by HP0940 or HP0939 or HP1172.
- H+ [periplasm] + L-Isoleucine [periplasm] ⇌ H+ [cytosol] + L-Isoleucine [cytosol]. L-isoleucine reversible transport via proton symport (periplasm), encoded by HP1017 or HP1331.
- L-Lactate [extracellular space] ⇌ L-Lactate [periplasm]. L-lactate transport via diffusion (extracellular to periplasm), encoded by motB [HP0816].
- H+ [periplasm] + L-Lactate [periplasm] → L-Lactate [cytosol] + H+ [cytosol]. L-lactate reversible transport via proton symport (periplasm), encoded by HP0141 or HP0140.
- Adenine [extracellular space] ⇌ Adenine [periplasm]. Adenine transport via diffusion (extracellular to periplasm), encoded by motB [HP0816].
- Adenine [periplasm] + H+ [periplasm] ⇌ Adenine [cytosol] + H+ [cytosol]. Adenine transport via proton symport (reversible) (periplasm), no gene assigned.
- L-Leucine [extracellular space] ⇌ L-Leucine [periplasm]. L-leucine transport via diffusion (extracellular to periplasm), encoded by motB [HP0816].
- ATP C10H12N5O13P3 [cytosol] + H2O [cytosol] + L-Leucine [periplasm] → ADP C10H12N5O10P2 [cytosol] + H+ [cytosol] + L-Leucine [cytosol] + Phosphate [cytosol]. L-leucine transport via ABC system (periplasm) (EC 3.6.3.22), encoded by HP0940 or HP0939 or HP1172.
- H+ [periplasm] + L-Leucine [periplasm] ⇌ H+ [cytosol] + L-Leucine [cytosol]. L-leucine reversible transport via proton symport (periplasm), encoded by HP1017 or HP1331.
- L-Lysine [extracellular space] ⇌ L-Lysine [periplasm]. L-lysine transport via diffusion (extracellular to periplasm), encoded by motB [HP0816].
- H+ [periplasm] + L-Lysine [periplasm] ⇌ H+ [cytosol] + L-Lysine [cytosol]. L-lysine transport in via proton symport (periplasm), encoded by HP1017 or HP0718.
- L-Malate [extracellular space] ⇌ L-Malate [periplasm]. Malate transport via diffusion (extracellular to periplasm), encoded by motB [HP0816].
- 3 H+ [periplasm] + L-Malate [periplasm] → 3 H+ [cytosol] + L-Malate [cytosol]. Malate transport via proton symport (3 H) (periplasm), encoded by dcuA [HP0724].
- L-Methionine [extracellular space] ⇌ L-Methionine [periplasm]. L-methionine transport via diffusion (extracellular to periplasm), encoded by motB [HP0816].
- ATP C10H12N5O13P3 [cytosol] + H2O [cytosol] + L-Methionine [periplasm] → ADP C10H12N5O10P2 [cytosol] + H+ [cytosol] + L-Methionine [cytosol] + Phosphate [cytosol]. L-methionine transport via ABC system (periplasm) (EC 3.6.3.22), encoded by HP0940 or HP0939 or HP1172.
- L-Alanine [extracellular space] ⇌ L-Alanine [periplasm]. L-alanine transport via diffusion (extracellular to periplasm), encoded by motB [HP0816].
- L-Alanine [periplasm] + H+ [periplasm] ⇌ L-Alanine [cytosol] + H+ [cytosol]. L-alanine transport in via proton symport (periplasm), encoded by HP1017.
- L-Alanine [periplasm] + Sodium [periplasm] → L-Alanine [cytosol] + Sodium [cytosol]. L-alanine transport in via sodium symport (periplasm), encoded by HP0942.
- L-Alanine [periplasm] + ATP C10H12N5O13P3 [cytosol] + H2O [cytosol] → ADP C10H12N5O10P2 [cytosol] + L-Alanine [cytosol] + H+ [cytosol] + Phosphate [cytosol]. L-alanine transport via ABC system (periplasm) (EC 3.6.3.22), encoded by HP0940 or HP0939 or HP1172.
- Ammonium [extracellular space] ⇌ Ammonium [periplasm]. Ammonia transport via diffusion (extracellular to periplasm), encoded by motB [HP0816].
- Ammonium [periplasm] ⇌ Ammonium [cytosol]. Ammonia reversible transport (periplasm), spontaneous (no gene).
- Nickel [extracellular space] ⇌ Nickel [periplasm]. Nickel transport via diffusion (extracellular to periplasm), encoded by motB [HP0816].
- Nickel [periplasm] → Nickel [cytosol]. Nickel (+2) transport in via permease (no H+), encoded by nixA [HP1077].
- Nickel [cytosol] + H+ [periplasm] → H+ [cytosol] + Nickel [periplasm]. Nickle (Ni+2) transport out via proton antiport (periplasm), no gene assigned.
- NMN [extracellular space] ⇌ NMN [periplasm]. NMN transport via diffusion (extracellular to periplasm), encoded by motB [HP0816].
- NMN [periplasm] → NMN [cytosol]. NMN permease (periplasm), encoded by HP1290.
- Nitrite [extracellular space] ⇌ Nitrite [periplasm]. Nitrite transport via diffusion (extracellular to periplasm), encoded by motB [HP0816].
- H+ [periplasm] + Nitrite [periplasm] ⇌ H+ [cytosol] + Nitrite [cytosol]. Nitrite transport in via proton symport, reversible (periplasm), encoded by HP0313.
- Nitrite [cytosol] + Nitrate [periplasm] → Nitrite [periplasm] + Nitrate [cytosol]. Nitrate transport in via nitrite antiport (periplasm), no gene assigned.
- Nitrate [extracellular space] ⇌ Nitrate [periplasm]. Nitrate transport via diffusion (extracellular to periplasm), encoded by motB [HP0816].
- Nitric oxide [extracellular space] ⇌ Nitric oxide [periplasm]. Nitric oxide transport via diffusion (extracellular to periplasm), encoded by motB [HP0816].
- Nitric oxide [periplasm] ⇌ Nitric oxide [cytosol]. NO transport (diffusion), spontaneous (no gene).
- O2 [extracellular space] ⇌ O2 [periplasm]. Oxygen transport via diffusion (extracellular to periplasm), encoded by motB [HP0816].
- O2 [periplasm] ⇌ O2 [cytosol]. O2 transport via diffusion (periplasm), spontaneous (no gene).
- Ornithine [extracellular space] ⇌ Ornithine [periplasm]. Ornithine transport via diffusion (extracellular to periplasm), encoded by motB [HP0816].
- Ornithine [periplasm] + H+ [periplasm] ⇌ H+ [cytosol] + Ornithine [cytosol]. Orntithine reversible transport in via proton symport, encoded by HP1017.
- ATP C10H12N5O13P3 [cytosol] + H2O [cytosol] + Ornithine [periplasm] → ADP C10H12N5O10P2 [cytosol] + H+ [cytosol] + Ornithine [cytosol] + Phosphate [cytosol]. Ornithine transport via ABC system (periplasm) (EC 3.6.3.21), encoded by HP0940 or HP0939 or HP1172.
- Orotate [extracellular space] ⇌ Orotate [periplasm]. Orotate transport via diffusion (extracellular to periplasm), encoded by motB [HP0816].
- 2 H+ [periplasm] + Orotate [periplasm] → 2 H+ [cytosol] + Orotate [cytosol]. Orotate transport via proton symport (2 H) (periplasm), encoded by dcuA [HP0724].
- L-Proline [extracellular space] ⇌ L-Proline [periplasm]. L-proline transport via diffusion (extracellular to periplasm), encoded by motB [HP0816].
- ATP C10H12N5O13P3 [cytosol] + H2O [cytosol] + L-Proline [periplasm] → ADP C10H12N5O10P2 [cytosol] + H+ [cytosol] + Phosphate [cytosol] + L-Proline [cytosol]. L-proline transport via ABC system (periplasm) (EC 3.6.3.22), encoded by HP0940 or HP0939 or HP1172.
- Sodium [periplasm] + L-Proline [periplasm] ⇌ Sodium [cytosol] + L-Proline [cytosol]. Na+/Proline-L symporter (periplasm), encoded by HP0055.
- H+ [periplasm] + L-Proline [periplasm] → H+ [cytosol] + L-Proline [cytosol]. L-proline reversible transport via proton symport (periplasm), encoded by HP0936.
- Pyruvate [extracellular space] ⇌ Pyruvate [periplasm]. Pyruvate transport via diffusion (extracellular to periplasm), encoded by motB [HP0816].
- H+ [periplasm] + Pyruvate [periplasm] ⇌ H+ [cytosol] + Pyruvate [cytosol]. Pyruvate reversible transport via proton symport (periplasm), no gene assigned.
- D-Serine [extracellular space] ⇌ D-Serine [periplasm]. D-serine transport via diffusion (extracellular to periplasm), encoded by motB [HP0816].
- H+ [periplasm] + D-Serine [periplasm] ⇌ D-Serine [cytosol] + H+ [cytosol]. D-serine transport in via proton symport (periplasm), encoded by HP1017.
- L-Serine [extracellular space] ⇌ L-Serine [periplasm]. L-serine transport via diffusion (extracellular to periplasm), encoded by motB [HP0816].
- H+ [periplasm] + L-Serine [periplasm] → H+ [cytosol] + L-Serine [cytosol]. L-serine reversible transport via proton symport (periplasm), encoded by HP0133.
- Sulfate [extracellular space] ⇌ Sulfate [periplasm]. Sulfate transport via diffusion (extracellular to periplasm), encoded by motB [HP0816].
- ATP C10H12N5O13P3 [cytosol] + H2O [cytosol] + Sulfate [periplasm] → ADP C10H12N5O10P2 [cytosol] + H+ [cytosol] + Phosphate [cytosol] + Sulfate [cytosol]. Sulfate transport via ABC system (periplasm) (EC 3.6.3.25), encoded by (HP0888 and HP0889) or (HP0473 and HP0474 and HP0475).
- H+ [periplasm] + Sulfate [periplasm] → H+ [cytosol] + Sulfate [cytosol]. Sulfate transport in via proton symport (periplasm to cytoplasm), encoded by HP0228.
- Thiamin [extracellular space] ⇌ Thiamin [periplasm]. Thiamine transport via diffusion (extracellular to periplasm), encoded by motB [HP0816].
- ATP C10H12N5O13P3 [cytosol] + H2O [cytosol] + Thiamin [periplasm] → ADP C10H12N5O10P2 [cytosol] + H+ [cytosol] + Phosphate [cytosol] + Thiamin [cytosol]. Thiamine transport via ABC system (periplasm), encoded by HP0940 or HP0939 or HP1172.
- L-Threonine [extracellular space] ⇌ L-Threonine [periplasm]. L-threonine transport via diffusion (extracellular to periplasm), encoded by motB [HP0816].
- ATP C10H12N5O13P3 [cytosol] + H2O [cytosol] + L-Threonine [periplasm] → ADP C10H12N5O10P2 [cytosol] + H+ [cytosol] + Phosphate [cytosol] + L-Threonine [cytosol]. L-threonine transport via ABC system (periplasm) (EC 3.6.3.21), encoded by HP0940 or HP0939 or HP1172.
- H+ [periplasm] + L-Threonine [periplasm] → H+ [cytosol] + L-Threonine [cytosol]. L-threonine reversible transport via proton symport (periplasm), encoded by HP0133.
- Thymidine [extracellular space] ⇌ Thymidine [periplasm]. Thymidine transport via diffusion (extracellular to periplasm), encoded by motB [HP0816].
- H+ [periplasm] + Thymidine [periplasm] → H+ [cytosol] + Thymidine [cytosol]. Thymidine transport in via proton symport (periplasm), encoded by nupC [HP1180].
- L-Tryptophan [extracellular space] ⇌ L-Tryptophan [periplasm]. L-tryptophan transport via diffusion (extracellular to periplasm), encoded by motB [HP0816].
- H+ [periplasm] + L-Tryptophan [periplasm] ⇌ H+ [cytosol] + L-Tryptophan [cytosol]. L-tryptophan reversible transport via proton symport (periplasm), encoded by HP1017.
- L-Tyrosine [extracellular space] ⇌ L-Tyrosine [periplasm]. L-tyrosine transport via diffusion (extracellular to periplasm), encoded by motB [HP0816].
- H+ [periplasm] + L-Tyrosine [periplasm] ⇌ H+ [cytosol] + L-Tyrosine [cytosol]. L-tyrosine reversible transport via proton symport (periplasm), encoded by HP1017.
- Uracil [extracellular space] ⇌ Uracil [periplasm]. Uracil transport via diffusion (extracellular to periplasm), encoded by motB [HP0816].
- H+ [periplasm] + Uracil [periplasm] → H+ [cytosol] + Uracil [cytosol]. Uracil transport in via proton symport (periplasm), encoded by HP1175.
- Urea [extracellular space] ⇌ Urea [periplasm]. Urea transport via diffusion (extracellular to periplasm), encoded by motB [HP0816].
- Urea [periplasm] ⇌ Urea [cytosol]. Urea transport via facilitate diffusion (periplasm), no gene assigned.
- L-Valine [extracellular space] ⇌ L-Valine [periplasm]. L-valine transport via diffusion (extracellular to periplasm), encoded by motB [HP0816].
- ATP C10H12N5O13P3 [cytosol] + H2O [cytosol] + L-Valine [periplasm] → ADP C10H12N5O10P2 [cytosol] + H+ [cytosol] + Phosphate [cytosol] + L-Valine [cytosol]. L-valine transport via ABC system (periplasm) (EC 3.6.3.22), encoded by HP0940 or HP0939 or HP1172.
- H+ [periplasm] + L-Valine [periplasm] ⇌ H+ [cytosol] + L-Valine [cytosol]. L-valine reversible transport via proton symport (periplasm), encoded by HP1017 or HP1331.
- Xanthine [extracellular space] ⇌ Xanthine [periplasm]. Xanthine transport via diffusion (extracellular to periplasm), encoded by motB [HP0816].
- H+ [periplasm] + Xanthine [periplasm] → H+ [cytosol] + Xanthine [cytosol]. Xanthine transport in via proton symport (periplasm), encoded by HP1175.
- Xanthine [periplasm] ⇌ Xanthine [cytosol]. Xanthine reversible transport (periplasm), no gene assigned.
- Ethanol [extracellular space] ⇌ Ethanol [periplasm]. Ethanol transport via diffusion (extracellular to periplasm), encoded by motB [HP0816].
- Ethanol [periplasm] + H+ [periplasm] ⇌ Ethanol [cytosol] + H+ [cytosol]. Ethanol reversible transport via proton symport (periplasm), no gene assigned.
- Acetate [extracellular space] ⇌ Acetate [periplasm]. Acetate transport via diffusion (extracellular to periplasm), encoded by motB [HP0816].
- Acetate [periplasm] + H+ [periplasm] ⇌ Acetate [cytosol] + H+ [cytosol]. Acetate reversible transport via proton symport (periplasm), no gene assigned.
- Acetoacetate [extracellular space] ⇌ Acetoacetate [periplasm]. Acetoacetate transport via diffusion (extracellular to periplasm), encoded by motB [HP0816].
- Acetoacetate [periplasm] + H+ [periplasm] ⇌ Acetoacetate [cytosol] + H+ [cytosol]. Acetoacetate transport via proton symport  (periplasm), encoded by HP0693.
- Acetaldehyde [extracellular space] ⇌ Acetaldehyde [periplasm]. Acetaldehyde transport via diffusion (extracellular to periplasm), encoded by motB [HP0816].
- Acetaldehyde [periplasm] ⇌ Acetaldehyde [cytosol]. Acetaldehyde reversible transport (periplasm), spontaneous (no gene).